Hypothetical model of the signaling pathway through which MIF is involved in ConA-induced autophagic cell death of hepatoma cells
Macrophage migration inhibitory factor has a permissive role in concanavalin A-induced cell death of human hepatoma cells through autophagy. Y-C Lai, et al. Cell Death Dis. 2015 Dec;6(12):e2008. PMC4720884, F8

Hypothetical model of the signaling pathway through which MIF is involved in ConA-induced autophagic cell death of hepatoma cells. ConA internalization stimulates the phosphorylation of STAT3, which can increase MIF mRNA and protein expression/secretion. Binding of secreted MIF to hepatoma induces BNIP3 expression, which further induces LC3 accumulation to initiate autophagy and cause hepatoma cell death

Possible Homo sapiens genes, matched automatically to the figure's text: IS1, MIF, BNIP3, STAT3
